PCF11: pathway-derived functional interactions
Reactome functional interaction network. Organism: Homo sapiens.

PCF11 acts on [activation, catalysis, same complex, shared input] NCBP1, NCBP2.
PCF11 acts on [activation, same complex] GTF2F1, GTF2F2, POLR2A, POLR2B, POLR2C, POLR2D, POLR2E, POLR2F, POLR2G, POLR2H, POLR2I, POLR2J, POLR2K, POLR2L, SRRT.
PCF11 acts on [activation] CCNK, CCNT1, CCNT2, CDK7, CDK9, ELL, ELL2, ELL3, GTF2A1, GTF2A2, GTF2B, GTF2E1, GTF2E2, ICE1, ICE2, INTS1, INTS10, INTS11, INTS12, INTS13, INTS14, INTS2, INTS3, INTS4, INTS5, INTS6, INTS7, INTS8, INTS9, NABP1, NABP2, PHAX, POU2F1, POU2F2, RPAP2, RPRD1A, RPRD1B, RPRD2, SNAPC1, SNAPC2, SNAPC3, SNAPC4, SNAPC5, SP1, TAF11, TAF13, TAF5, TAF6, TAF8, TAF9, TBP, ZC3H8, ZNF143.
PCF11 acts on [catalysis, same complex, shared input] ALYREF, CASC3, CDC40, CHTOP, CPSF1, CPSF2, CPSF3, CPSF4, CSTF1, CSTF2, CSTF2T, CSTF3, DDX39A, DDX39B, DHX38, EIF4A3, FIP1L1, MAGOH, MAGOHB, PABPN1, PAPOLA, POLDIP3, RBM8A, RNPS1, SARNP, SLU7, SRRM1, SRSF1, SRSF11, SRSF2, SRSF3, SRSF4, SRSF5, SRSF6, SRSF7, SRSF9, SYMPK, THOC1, THOC2, THOC3, THOC5, THOC6, THOC7, U2AF1, U2AF1L4, U2AF2, UPF3B, WDR33, ZC3H11A.
PCF11 acts on and is acted on by [catalysis, same complex, shared input] CLP1, CPSF6, CPSF7, NUDT21.
PCF11 is functionally linked, without direction, to [same complex] AQR, BCAS2, BUD31, CCAR1, CD2BP2, CDC5L, CHERP, CRNKL1, CTNNBL1, CWC15, CWC22, CWC25, CWC27, DDX23, DDX42, DDX46, DDX5, DHX15, DHX16, DHX9, DNAJC8, EFTUD2, ELAVL1, ELAVL2, FUS, GPKOW, HNRNPA0, HNRNPA1, HNRNPA2B1, HNRNPA3, HNRNPC, HNRNPD, HNRNPF, HNRNPH1, HNRNPH2, HNRNPK, HNRNPL, HNRNPM, HNRNPR, HNRNPU, HNRNPUL1, HSPA8, ISY1, PCBP1, PCBP2, PHF5A, PLRG1, PPIE, PPIL1, PQBP1, PRCC, PRPF19, PRPF6, PRPF8, PTBP1, PUF60, RBM17, RBM22, RBM5, RBMX, SF3A1, SF3A2, SF3A3, SF3B1, SF3B2, SF3B3, SF3B4, SF3B5, SF3B6, SMNDC1, SNRNP200, SNRNP40, SNRPA1, SNRPB, SNRPB2, SNRPD1, SNRPD2, SNRPD3, SNRPE, SNRPF, SNRPG, SNRPN, SNW1, SRRM2, SUGP1, TXNL4A, U2SURP, WBP11, XAB2, YBX1.
PCF11 is functionally linked, without direction, to [same reaction] SSU72.